Reaction: 2 PMF [side 1] + H2 [side 1] + ubiquinone-8 [side 1] = 2 PMF [side 2] + ubiquinol-8 [side 1]
Mass and charge balanced. Transport between compartments.
Compounds:
- PMF (MNXM01; mnx:PMF), H, charge 1, SMILES [H+]
- H2 (MNXM1108018; chebi:18276), H2, charge 0, SMILES [H][H]
- ubiquinone-8 (MNXM1368798; chebi:61683), C49H74O4, charge 0, SMILES COC1=C(OC)C(=O)C(C/C=C(\C)CC/C=C(\C)CC/C=C(\C)CC/C=C(\C)CC/C=C(\C)CC/C=C(\C)CC/C=C(\C)CCC=C(C)C)=C(C)C1=O
- ubiquinol-8 (MNXM191; chebi:61682), C49H76O4, charge 0, SMILES COC1=C(O)C(C)=C(C/C=C(\C)CC/C=C(\C)CC/C=C(\C)CC/C=C(\C)CC/C=C(\C)CC/C=C(\C)CC/C=C(\C)CCC=C(C)C)C(O)=C1OC

The same reaction in each source database:
- BiGG: Ubiquinol-8 [cytosol] + 2 H+ [extracellular] = 2 H+ [cytosol] + Hydrogen [cytosol] + Ubiquinone-8 [cytosol]
- BiGG: Ubiquinol-8 [cytosol] + 2 H+ [periplasm] = 2 H+ [cytosol] + Hydrogen [cytosol] + Ubiquinone-8 [cytosol]
- ModelSEED: 2 H+ [inside] + H2 [inside] + Ubiquinone-8 [inside] = 2 H+ [outside] + Ubiquinol-8 [inside]
- VMH: 2 h [cytosol] + Ubiquinone-8 [cytosol] + Hydrogen [cytosol] => 2 h [extracellular] + Ubiquinol-8 [cytosol]
- VMH: 2 h [cytosol] + Ubiquinone-8 [cytosol] + Hydrogen [cytosol] => 2 h [periplasm] + Ubiquinol-8 [cytosol]

Names: Hydrogenase (ubiquinone-8: 2 protons); Hydrogenase (ubiquinone-8: 2 protons) (periplasm); hydrogenase (ubiquinone-8: 2 protons) (periplasm); HYD1pp; hydrogenase (ubiquinone-8: 2 protons); HYD1
EC numbers: 1.18.99.1 (Transferred entry: 1.12.7.2)
Source identifiers: BiGG HYD1, BiGG HYD1pp, ModelSEED rxn08734, ModelSEED rxn10118, VMH HYD1, VMH HYD1pp
MetaNetX MNXR100753
